Mepivacaine
Organism: Homo sapiens

Receptors in cell-cell communication lists:
1. KCNQ1 (Potassium voltage-gated channel subfamily KQT member 1): listed by MetaLinksDB; metabolite inhibition; score 700
2. SCN10A (Sodium channel protein type 10 subunit alpha): listed by MetaLinksDB; metabolite inhibition; score 818